Reaction: indole-3-acetaldehyde [side 1] = indole-3-acetaldehyde [side 2]
Mass and charge balanced. Transport between compartments.
Compounds:
- indole-3-acetaldehyde (MNXM518; chebi:18086), C10H9NO, charge 0, SMILES O=CCC1=CNC2=C1C=CC=C2

The same reaction in each source database:
- BiGG: Indole 3 acetaldehyde C10H9NO [model boundary] = Indole 3 acetaldehyde C10H9NO [extracellular]
- BiGG: Indole 3 acetaldehyde C10H9NO [extracellular] = Indole 3 acetaldehyde C10H9NO [cytosol]
- BiGG: Indole 3 acetaldehyde C10H9NO [mitochondrion] = Indole 3 acetaldehyde C10H9NO [cytosol]
- ModelSEED: Indoleacetaldehyde [inside] = Indoleacetaldehyde [outside]
- VMH: indol-3-ylacetaldehyde [cytosol] => indol-3-ylacetaldehyde [mitochondrion]

Names: Indole 3 acetaldehyde exchange; Indoleacetaldehyde transport extracellular; Indole 3 acetaldehyde mitochondrial transport via diffusion; indole-3-acetaldehyde mitochondrial transport via diffusion; ID3ACALDtm; Indoleacetaldehyde transport; indole-3-acetaldehyde transport via diffusion; Indoleacetaldehyde transport (extracellular); ID3ACALDt

Source identifiers: BiGG EX_id3acald_e, BiGG ID3ACALDt, BiGG ID3ACALDtm, ModelSEED rxn09742, ModelSEED rxn10831, VMH HMR_8562
MetaNetX MNXR100791
